# Phosphatidylethanolamine:ceramide ethanolaminephosphotransferase (gene SLS2, UniProt B3A0M0, HMDBP12093); also called TbSLS2, Ethanolamine-phosphorylceramide synthase, Sphingolipid synthase, EPC synthase

Organism: Trypanosoma brucei brucei
EC: 2.7.8.-
Specific function: Bidirectional lipid ethanolaminephosphotransferase capable of converting phosphatidylethanolamine (PE) and ceramide to ethanolamine-phosphorylceramide (EPC) and diacylglycerol (DAG) and vice versa. Direction is dependent on the relative concentrations of DAG and ceramide as phosphoethanolamine acceptors. Does not function strictly as a SM synthase. Essential for viability of the pathogenic bloodstream stage of this human protozoan parasite and, consequently, can be considered as potential drug target.
Domains: PAP2_C (PF14360)

## Associated metabolites
Diacylglycerol

## Gene Ontology
Biological process: sphingolipid metabolic process
Cellular component: integral to membrane
Molecular function: kinase activity

## References
PMID 20457606, PMID 18699867